Organism: Homo sapiens

Steps, following the curated links (steps without a link are placed after those that make their inputs):

Step 1. FABP5 binds atRA
atRA + FABP5 -> FABP5:atRA
Takes place in: cytosol
Epidermal fatty acid-binding protein (FABP5) is a cytosolic, lipid-binding protein thought to bind all-trans-retinoic acid (atRA) and mediate its delivery to retinoic acid receptors (RARs) within the nucleus (Hohoff et al. 1999, Smathers & Petersen 2011).
Where:
  atRA = all-trans-retinoic acid
  FABP5:atRA = complex of atRA, FABP5
Evidence (PubMed): 21504868, 10493790
Follows, from another pathway: ALDHs oxidise atRAL to atRA
Followed by: step 2

Step 2. FABP5:atRA translocates from cytosol to nucleoplasm
FABP5:atRA [cytosol] -> FABP5:atRA [nucleoplasm]
Epidermal fatty acid-binding protein (FABP5) is a cytosolic, lipid-binding protein thought to bind all-trans-retinoic acid (atRA) and mediate its delivery to retinoic acid receptors (RARs) within the nucleus (Hohoff et al. 1999, Smathers & Petersen 2011).
Evidence (PubMed): 21504868, 10493790
Followed by: step 3

Step 3. RXRA:PPARD binds FABP5:atRA
FABP5:atRA + RXRA:PPARD -> RXRA:PPARD:atRA:FABP5
Takes place in: nucleoplasm
In the nucleus, all-trans-retinoic acid (atRA), bounds to epidermal fatty acid-binding protein (FABP5), is transferred to the heterodimeric complex of retinoic acid receptor alpha RXRA) and peroxisome proliferator-activated receptor delta (PPARD). When bound to PPARD, atRA can significantly increase the expression of proteins involved in fatty acid oxidation and energy metabolism via its induction of PPARD (Wolf 2010, Amengual et al. 2012, Noy 2013).
Where:
  RXRA:PPARD = complex of PPARD, RXRA
  RXRA:PPARD:atRA:FABP5 = complex of FABP5:atRA, RXRA:PPARD
Evidence (PubMed): 20042001, 22871568, 23991366
Followed by: step 4

Step 4. FABP5 dissociates from RXRA:PPARD:atRA
RXRA:PPARD:atRA:FABP5 -> RXRA:PPARD:atRA + FABP5
Takes place in: nucleoplasm
In the nucleus, all-trans-retinoic acid (atRA), bounds to epidermal fatty acid-binding protein (FABP5), is transferred to the heterodimeric complex of retinoic acid receptor alpha RXRA) and peroxisome proliferator-activated receptor delta (PPARD). When bound to PPARD, atRA can significantly increase the expression of proteins involved in fatty acid oxidation and energy metabolism via its induction of PPARD (Wolf 2010, Amengual et al. 2012, Noy 2013).
Where:
  RXRA:PPARD:atRA = complex of RXRA:PPARD, atRA
Evidence (PubMed): 20042001, 22871568, 23991366
Leads on, in another pathway, to: CPT1A transfers PALM to CAR; CPT1B transfers PALM to CAR

Step 5. SUMO-CRABP2 binds atRA
atRA + SUMO-K102-CRABP2 -> SUMO-K102-CRABP2:atRA
Takes place in: cytosol
Cellular retinoic acid-binding protein 2 (CRABP2) is a cytosolic, lipid-binding protein thought to bind its natural ligand, all-trans-retinoic acid (atRA) and mediate its delivery to retinoic acid receptors (RARs) within the nucleus (Kleywegt et al. 1994). CRABP2 forms a beta-barrel structure within which a hydrophobic ligand can be accommodated. Once atRA binds to CRABP2, the resulting complex translocates to the nucleus (Budhu & Noy 2002). A ligand activated nuclear-localisation signal appears to be critical for nuclear localisation (Sessler & Noy 2005). Sumoylation of CRABPs is also essential for atRA-induced dissociation of CRABPs from the ER membrane. For CRABP2, the site K102 is sumoylated (Majumdar et al. 2011).
Where:
  SUMO-K102-CRABP2: with sumoylated lysine at 102
  SUMO-K102-CRABP2:atRA = complex of atRA, SUMO-K102-CRABP2
Evidence (PubMed): 15866176, 21998312, 11909957, 7704533
Follows, from another pathway: ALDHs oxidise atRAL to atRA
Followed by: step 6

Step 6. SUMO-CRABP2:atRA translocates from cytosol to nucleus
SUMO-K102-CRABP2:atRA [cytosol] -> SUMO-K102-CRABP2:atRA [nucleoplasm]
Cellular retinoic acid-binding protein 2 (CRABP2) is a cytosolic, lipid-binding protein thought to bind its natural ligand, all-trans-retinoic acid (atRA) and mediate its delivery to retinoic acid receptors (RARs) within the nucleus (Kleywegt et al. 1994). CRABP2 forms a beta-barrel structure within which a hydrophobic ligand can be accommodated. Once atRA binds to CRABP2, the resulting complex translocates to the nucleus (Budhu & Noy 2002). A ligand activated nuclear-localisation signal appears to be critical for nuclear localisation (Sessler & Noy 2005). Sumoylation of CRABPs is also essential for atRA-induced dissociation of CRABPs from the ER membrane. For CRABP2, the site K102 is sumoylated (Majumdar et al. 2011).
Evidence (PubMed): 15866176, 21998312, 11909957, 7704533
Followed by: step 7

Step 7. RAR:RXR binds SUMO-CRABP2:atRA
SUMO-K102-CRABP2:atRA + RAR:RXR -> SUMO-CRABP2:atRA:RAR:RXR
Takes place in: nucleoplasm
In the nucleus, cellular retinoic acid binding protein 2 (CRABP2), bound to all trans retinoic acid (atRA), directly binds to heterodimeric nuclear retinoic acid receptors (RAR:RXR) to form a complex through which atRA is channeled from the binding protein to RAR (Majumdar et al. 2011). The RAR:RXR heterodimer can be formed between any of three receptor isoforms for each; RARA, RARB, or RARG with RXRA, RXRB, or RXRG (Neiderreither and Dolle 2008). RARA requires sumoylation and phosphorylation for ligand binding and nuclear localisation (Zhu et al. 2009, Santos & Kim 2010).
RAR:RXR bind to their RA response elements (RARE, composed of tandem direct repeats of 5'-AGGTCA-3' spaced by either 2 bp or 5 bp (DR2, DR5) in response to their physiological ligand atRA, and regulate gene expression in various biological processes.
Where:
  RAR:RXR = any of RARA:RXRA, RARB:RXRB, RARG:RXRG
  RARA:RXRA = complex of p-S21-RXRA, SUMO2-K166,177,399-p-S219,269-RARA
  p-S21-RXRA: with O-phospho-L-serine at 21
  SUMO2-K166,177,399-p-S219,269-RARA: with sumoylated lysine at 166, sumoylated lysine at 171, sumoylated lysine at 399, O-phospho-L-serine at 219, O-phospho-L-serine at 369
  RARB:RXRB = complex of RXRB, RARB
  RARG:RXRG = complex of RXRG, RARG
  SUMO-CRABP2:atRA:RAR:RXR = complex of SUMO-K102-CRABP2:atRA, RAR:RXR
Evidence (PubMed): 21998312, 19850744, 18542081, 20215566
Followed by: step 8

Step 8. SUMO-CRABP2 dissociates from atRA:RAR:RXR
SUMO-CRABP2:atRA:RAR:RXR -> atRA:RAR:RXR + SUMO-K102-CRABP2
Takes place in: nucleoplasm
In the nucleus, cellular retinoic acid binding protein 2 (CRABP2), bound to all trans retinoic acid (atRA), directly binds to heterodimeric nuclear retinoic acid receptors (RAR:RXR) to form a complex through which atRA is channeled from the binding protein to RAR (Majumdar et al. 2011). The RAR:RXR heterodimer can be formed between any of three receptor isoforms for each; RARA, RARB, or RARG with RXRA, RXRB, or RXRG (Neiderreither and Dolle 2008). RARA requires sumoylation and phosphorylation for ligand binding and nuclear localisation (Zhu et al. 2009, Santos & Kim 2010).
RAR:RXR bind to their RA response elements (RARE, composed of tandem direct repeats of 5'-AGGTCA-3' spaced by either 2 bp or 5 bp (DR2, DR5) in response to their physiological ligand atRA, and regulate gene expression in various biological processes.
Where:
  atRA:RAR:RXR = complex of atRA, RAR:RXR
Evidence (PubMed): 21998312, 19850744, 18542081, 20215566

Step 9. Acitretin binds to RAR:RXR
acitretin + RAR:RXR -> RAR:RXR:acitretin
Takes place in: nucleoplasm
Retinoids (vitamin A and its metabolites) are regulators of many cellular activities, including cellular growth and differentiation, and they mediate many essential regulatory functions. Biologically active retinoids exert their effects by binding to nuclear retinoic acid receptors (RARA, RARB and RARG), bound to their respective retinoid-X-receptors (RXRA, RXRB and RXRG). Acitretin (trade names Soriatane and Neotigason) is a second-generation synthestic retinoid. It is classed as a keratolytic agent and taken orally in the treament of severe resistant psoriasis. Acitretin is the active metabolite of etretinate and is the retinoid of choice for treating psoriasis because of its more favorable pharmacokinetic profile over etretinate. Despite clinically proven success in treating psoriasis, the mechanism of action of acitretin has not been fully elucidated but it is an agonist for all three subtypes of nuclear retinoic acid receptors, through which it may normalise keratinocyte proliferation, epidermal differentiation and keratinisation (Beckenbach et al. 2015).
ADAM10 (A Disintegrin and Metalloproteinase 10) has been identified as the major physiological alpha-secretase in neurons (Kuhn et al. 2010), responsible for cleaving amyloid precursor protein (APP) in a non-amyloidogenic manner and producing APPs-alpha, a neuroprotective APP-derived peptide (Mockett et al. 2017, Endres & Deller 2017). Increasing ADAM10 activity may be an attractive target for the treatment of neurodegenerative diseases. However, it must be noted that ADAM10 is also implicated in the ectodomain shedding of NOTCH and ERB2, which can promote cancer progression and inflammatory diseases. Both, RARA and RARB are capable of inducing human ADAM10 promoter activity (Tippmann et al. 2009). In addition, treatment with acitretin (via binding to these receptors) shifts APP processing in AD model mice toward the alpha-secretase cleavage pathway (Tippmann et al. 2009).
Where:
  acitretin = acitretin [Guide to Pharmacology:7598]
  RAR:RXR:acitretin = complex of acitretin, RAR:RXR
Evidence (PubMed): 19144697, 28367112, 26069148, 28223920, 20676056

Step 10. PDK isozymes phosphorylate PDHC subunit E1
2 ATP + PDH complex -> p-lipo-PDH + 2 ADP + H+
Takes place in: mitochondrial matrix
Catalysed by: PDK isozyme dimers, pyruvate dehydrogenase (acetyl-transferring) kinase activity (EC 2.7.11.2)
Activators (+): NADH | Ac-CoA
Negative regulators: DCA:PDK2 | Pyruvate
The mitochondrial pyruvate dehydrogenase (PDH) complex (lipo-PDH) irreversibly decarboxylates pyruvate to acetyl CoA, thereby serving to oxidatively remove lactate, which is in equilibrium with pyruvate and link glycolysis in the cytosol to the tricarboxylic acid cycle in the mitochondria matrix. In the mitochondrial matrix, Pyruvate Dehydrogenase Kinase (PDK) catalyzes the phosphorylation of serine residues of the E1 alpha subunit of the PDH complex, inactivating it. Pyruvate negatively regulates this reaction, and NADH and acetyl CoA positively regulate it (Bao et al. 2004). Four PDK isozymes have been identified and shown to catalyze the phosphorylation of E1 alpha in vitro (Gudi et al. 1995, Kolobova et al. 2001, Rowles et al. 1996). They differ in their expression patterns and quantitative responses to regulatory small molecules. All four isoforms catalyze the phosphorylation of serine residues 293 ("site 1") and 300 ("site 2"); PDK1 can also catalyze the phosphorylation of serine 232 ("site 3"). Phosphorylation of a single site in a single E1 alpha subunit is sufficient for enzyme inactivation (Bowker-Kinley et al., 1998; Gudi et al., 1995; Kolobova et al., 2001; Korotchkina and Patel, 2001). The PDH-PDK axis is emerging as an important therapeutic point in genetic mitochondrial diseases, pulmonary arterial hypertension, and cancer, where cellular metabolism is perturbed (James et al. 2017). Dichloroacetate (DCA) is an acid salt analog of acetic acid used to inhibit PDK (Li et al. 2009). The effect is to keep the PDH complex active, thus stimulating mitochondrial oxidative metabolism. Chronic DCA administration may cause reversible peripheral neuropathy in adults (Kaufmann et al. 2006) but is well tolerated in children and adolescents suffering from the primary mitochondrial disease lactic acidosis (Abdelmalak et al. 2013, Stacpoole et al. 2008). The Warburg effect is the observation that cancer cells prefer aerobic glycolysis to oxidative phosphorylation (Warburg 1956). Whether this effect is the consequence of genetic dysregulation in cancer or the cause of cancer remains unknown. It stands true for most types of cancer cells and has become one of the hallmarks of cancer. Aerobic glycolysis produces ATP at a much faster rate than oxidative phosphorylation, conferring growth advantages to tumor cells. DCA, binding to and inhibiting PDK isoforms, promotes a shift from glycolysis to oxidative phosphorylation and reverses the Warburg effect. Its potential role, alone or in combination, in several cancers is being investigated (Kankotia & Stacpoole, 2014, Tran et al., 2016; reviewed in Wang et al., 2021; Park et al., 2023).
In the nucleus, cellular retinoic acid-binding protein 1 or 2 (CRABP1 or 2), bound to all-trans-retinoic acid (atRA), directly binds to the heterodimeric complex of retinoic acid receptor alpha RXRA) and peroxisome proliferator-activated receptor delta (PPARD). When bound to PPARD, atRA can significantly increase the expression of proteins involved in energy metabolism such as PDK via induction of PPARD (Wolf 2010).
Where:
  PDH complex = complex of 6 DLD dimer:2xFAD, 12 PDHX, 22 PDH E1, 20 lipo-K132,K259-DLAT trimer
  DLD dimer:2xFAD = complex of 2 DLD, 2 FAD
  PDH E1 = complex of 2 TDP, 2 PDHA1,2, 2 PDHB, 2 Mg2+, 2 K+
  TDP = thiamine(1+) diphosphate(3-)
  PDHA1,2 = any of PDHA1, PDHA2
  lipo-K132,K259-DLAT trimer = complex of 3 Lipo-K259-DLAT
  Lipo-K259-DLAT: with N6-lipoyl-L-lysine at 259
  p-lipo-PDH = complex of 6 aKADH E3 dimer, 12 PDHX, Inactive PDHE1 complex, 21 PDH E1, 20 lipo-K132,K259-DLAT trimer
  aKADH E3 dimer = complex of 2 DLD:FAD
  DLD:FAD = complex of DLD, FAD
  Inactive PDHE1 complex = complex of 2 TDP, PDH E1
  PDK isozyme dimers = any of PDK1 dimer, PDK1:PDK2, PDK2 dimer, PDK3 dimer, PDK4 dimer
  PDK1 dimer = complex of 2 PDK1
  PDK1:PDK2 = complex of PDK2(?-407), PDK1
  PDK2 dimer = complex of 2 PDK2(?-407)
  PDK3 dimer = complex of 2 PDK3(?-406)
  PDK4 dimer = complex of 2 PDK4(?-411)
  DCA:PDK2 = complex of DCA, PDK2(?-407)
  DCA = dichloroacetate [Guide to Pharmacology:4518]
  Ac-CoA = acetyl-CoA(4-)
Evidence (PubMed): 9405293, 7499431, 20042001, 8798399, 37238738, 33739396, 15491150, 11486000, 11485553
Follows, from another pathway: DLAT trimer transfers acetyl to CoA; PDP1,2 dephosphorylate p-lipo-PDH
Leads on, in another pathway, to: PDP1,2 dephosphorylate p-lipo-PDH

Genes (sub-pathways included) (41): ADH1A, ADH1C, ADH4, AKR1C3, ALDH1A1, ALDH1A2, ALDH1A3, ALDH8A1, CRABP1, CRABP2, CYP26A1, CYP26B1, CYP26C1, DHRS3, DHRS4, DHRS9, DLAT, DLD, FABP5, PDHA1, PDHA2, PDHB, PDHX, PDK1, PDK2, PDK3, PDK4, PPARD, RARA, RARB, RARG, RDH10, RDH11, RDH13, RDH14, RDH16, RDH5, RXRA, RXRB, RXRG, SDR16C5

These steps make up the pathway: Signaling by Retinoic Acid
Reactome R-HSA-5362517

Parent pathway: Signaling by Nuclear Receptors
Child pathways:
- RA biosynthesis pathway

Vitamin A (retinol) can be metabolised into active retinoid metabolites that function either as a chromophore in vision or in regulating gene expression transcriptionally and post-transcriptionally. Genes regulated by retinoids are essential for reproduction, embryonic development, growth, and multiple processes in the adult, including energy balance, neurogenesis, and the immune response. The retinoid used as a cofactor in the visual cycle is 11-cis-retinal (11cRAL). The non-visual cycle effects of retinol are mediated by retinoic acid (RA), generated by two-step conversion from retinol (Napoli 2012). All-trans-retinoic acid (atRA) is the major activated metabolite of retinol. An isomer, 9-cis-retinoic acid (9cRA) has biological activity, but has not been detected in vivo, except in the pancreas. An alternative route involves BCO1 cleavage of carotenoids into retinal, which is then reduced into retinol in the intestine (Harrison 2012). The two isomers of RA serve as ligands for retinoic acid receptors (RAR) that regulate gene expression. (Das et al. 2014). RA is catabolised to oxidised metabolites such as 4-hydroxy-, 18-hydroxy- or 4-oxo-RA by CYP family enzymes, these metabolites then becoming substrates for Phase II conjugation enzymes (Ross & Zolfaghari 2011).
Evidence (PubMed): 24393720, 21621639, 21529158, 21718801